N-glycan degradation in Bos taurus (Bovine)

Class: Glycan metabolism

Member: Di-N-acetylchitobiase, gene CTBS, UniProt Q01458, EC 3.2.1.-
  N,N'-diacetylchitobiose + H2O => 2 N-acetyl-D-glucosamine [RHEA:30671] PMID:1527079
  alpha-di-N-acetylchitobiose + H2O => N-acetyl-beta-D-glucosamine + N-acetyl-alpha-D-glucosamine [RHEA:85211]
  alpha-tri-N-acetylchitotriose + H2O => beta-di-N-acetylchitobiose + N-acetyl-alpha-D-glucosamine [RHEA:85207]
  alpha-tetra-N-acetylchitotetraose + H2O => beta-tri-N-acetylchitotriose + N-acetyl-alpha-D-glucosamine [RHEA:85203]
  alpha-penta-N-acetylchitopentaose + H2O => beta-tetra-N-acetylchitotetraose + N-acetyl-alpha-D-glucosamine [RHEA:85199]
  alpha-hexa-N-acetylchitohexaose + H2O => beta-penta-N-acetylchitopentaose + N-acetyl-alpha-D-glucosamine [RHEA:85195]
  alpha-D-Man-(1->3)-[alpha-D-Man-(1->6)]-beta-D-Man-(1->4)-beta-D-GlcNAc-(1->4)-D-GlcNAc + H2O => alpha-D-Man-(1->3)-[alpha-D-Man-(1->6)]-beta-D-Man-(1->4)-D-GlcNAc + N-acetyl-D-glucosamine [RHEA:84983]
  Location: Lysosome
  Function: Reducing-end exoglycosidase involved in glycan degradation. Hydrolyzes N,N'-diacetylchitobiose (GlnNAc2) (PubMed:1527079). Also hydrolyzes higher chitin-oligosaccharides (GlcNAc(n)) to monomeric GlcNAc acting on reducing-end residues (By similarity). During N-linked glycoprotein degradation, it cleaves single GlcNAc molecules uniquely from the reducing end of N,N'-diacetylchitobiose units linking oligosaccharides to proteins, and therefore it functions after cleavage of the Asn-GlcNAc bond and asparagine removal by glycosylasparaginase (By similarity).
  Evidence for the pathway: by similarity
Member: Beta-mannosidase, gene MANBA, UniProt Q29444, EC 3.2.1.25
  Hydrolysis of terminal, non-reducing beta-D-mannose residues in beta-D-mannosides. PMID:8424779
  Location: Lysosome
  Function: Exoglycosidase that cleaves the single beta-linked mannose residue from the non-reducing end of all N-linked glycoprotein oligosaccharides.
  Evidence for the pathway: curator inference (PMID:8424779)
